Protein complexes predicted from mass spectrometry experiments, hu.MAP 3.0, confidence level 1 of 6 (1 is the highest)
Organism: Homo sapiens

Complex 01800.1: ITM2A, HLA-DOA
Complex 01801.1: DPEP1, CYB561, TMEM258, STEAP3, STEAP2, GPR137, GBA2
Complex 01802.1: CHM, CHML, RAB32, RAB17, RAB9B
Complex 01803.1: ARHGAP5, KAZN
Complex 01804.1: SACK1A, PIM3, SDCBP2
Complex 01805.1: NCK2, NCK1, ABL2, NHS, CASKIN2, SEMA6A
Complex 01806.1: RAI1, TREM1, TCF20
Complex 01807.1: BCORL1, YAF2, RYBP, MORC4
Complex 01808.1: EXT1, ERGIC1
Complex 01809.1: TNNC2, CD300C, DTD1
Complex 01810.1: INTS6L, INTS3, NABP2, INIP, INTS6
Complex 01811.1: KRT6A, KRT6B
Complex 01812.1: CADPS2, SAXO5
Complex 01813.1: LY86, TGFB1, DTWD1, LTBP3
Complex 01814.1: MBD4, PWWP3A, NET1, DGKH, CCT8L2
Complex 01815.1: AP1S2, AP1AR
Complex 01816.1: GLI2, CDC25C, SUFU
Complex 01817.1: MLLT3, MLLT10, MLLT6, DOT1L
Complex 01818.1: A1A4F0, PIK3R6, ASRGL1
Complex 01819.1: GET1, FADS2, NR2F2, HSD17B2, ERGIC3, NSG2
Complex 01820.1: CENPF, POLH
Complex 01821.1: SHC4, FAM124A, NBEA
Complex 01822.1: PHGDH, EPN2, CRTC2, CRTC3, EPN3, NUMBL
Complex 01823.1: GPM6A, STX1B, VSNL1, GPM6B, CRMP1
Complex 01824.1: NDC80, KIF21B, ZWINT, PMF1, SPC24, KNL1, NSL1, NUF2, MIS12, DSN1, SPC25
Complex 01825.1: ZNF517, MICAL1
Complex 01826.1: UNG, UQCRFS1, LYRM7, NDUFAF7
Complex 01827.1: H2BC18, ZC3H10, FAM111A
Complex 01828.1: PSIP1, DHX33
Complex 01829.1: TBC1D4, PLCH1, C6orf141, SMG5
Complex 01830.1: SLFN12, PDLIM7
Complex 01831.1: OSBPL9, FUZ, OSBPL11
Complex 01832.1: MTERF3, NGRN
Complex 01833.1: ZPR1, RNF183
Complex 01834.1: PLXNA2, KLK2, CNGB3
Complex 01835.1: CGA, MTMR12
Complex 01836.1: PARD6G, RHOJ
Complex 01837.1: PAPLN, B3GLCT
Complex 01838.1: RPS27, MROH1
Complex 01839.1: FAM199X, ERMAP, BSDC1
